One subsystem of OptFlux repository model iOD907, a genome-scale metabolic model of Kluyveromyces lactis NRRL Y-1140: 7 reactions and 13 genes.

1. R00754 C4 (Acetaldehyde+NADH+H+<=>Ethanol+NAD+), EC 1.1.1.1
   C00004 NADH + C00080 H+ + C00084 Acetaldehyde <=> C00469 Ethanol + C00003 NAD+  (mitochondrial)
   Genes: ADH1_KLLA0F21010g or ADH2_KLLA0F18260g or ADH3_KLLA0B09064g or ADH4_KLLA0F13530g or ADH4_KLULA_KLLA0C19382g or ADH_KLULA_KLLA0B00451g or SFA1A_KLULA_KLLA0D12342g or SFA1B_KLULA_KLLA0D19929g

2. R00746 C4 (Acetaldehyde+NADPH+H+<=>Ethanol+NADP+), EC 1.1.1.2
   C00005 NADPH + C00080 H+ + C00084 Acetaldehyde <=> C00469 Ethanol + C00006 NADP+  (mitochondrial)
   Genes: ADH3_KLLA0B09064g or ADH4_KLLA0F13530g or ADH6_KLULA_KLLA0E19889g or ARI1_KLULA_KLLA0D11000g

3. R01602 C3 (alpha-D-Glucose<=>beta-D-Glucose), EC 5.1.3.3
   C00267 alpha-D-Glucose <=> C00221 beta-D-Glucose  (cytoplasmic)
   Genes: GAL10_KLLA0F08415g

4. R01600 C3 (ATP+beta-D-Glucose=>ADP+beta-D-Glucose6-phosphate), EC 2.7.1.2
   C00221 beta-D-Glucose + C00002 ATP => C01172_beta-D-Glucose 6-phosphate_C6H13O9P + C00008 ADP  (cytoplasmic)
   Genes: GLK1_KLLA0C01155g

5. R00755 C3 (2-(alpha-Hydroxyethyl)thiaminediphosphate=>Acetaldehyde+Thiamindiphosphate), EC 4.1.1.1
   C05125_2-(alpha-Hydroxyethyl)thiamine diphosphate_C14H23N4O8P2S => C00068_Thiamin diphosphate_C12H19N4O7P2S + C00084 Acetaldehyde  (cytoplasmic)
   Genes: PDC1_KLLA0E16303g

6. R00754 C3 (Acetaldehyde+NADH+H+<=>Ethanol+NAD+), EC 1.1.1.1
   C00004 NADH + C00080 H+ + C00084 Acetaldehyde <=> C00469 Ethanol + C00003 NAD+  (cytoplasmic)
   Genes: ADH1_KLLA0F21010g or ADH2_KLLA0F18260g or ADH3_KLLA0B09064g or ADH4_KLLA0F13530g or ADH4_KLULA_KLLA0C19382g or ADH_KLULA_KLLA0B00451g or SFA1A_KLULA_KLLA0D12342g or SFA1B_KLULA_KLLA0D19929g

7. R00746 C3 (Acetaldehyde+NADPH+H+<=>Ethanol+NADP+), EC 1.1.1.2
   C00005 NADPH + C00080 H+ + C00084 Acetaldehyde <=> C00469 Ethanol + C00006 NADP+  (cytoplasmic)
   Genes: ADH3_KLLA0B09064g or ADH4_KLLA0F13530g or ADH6_KLULA_KLLA0E19889g or ARI1_KLULA_KLLA0D11000g

Subsystem: Glycolysis / Gluconeogenesis